Relations of Homo sapiens WDFY3 in Comparative Toxicogenomics Database, through Pathway Commons
Gene-to-gene relations here were derived automatically, often by joining two papers through a shared chemical. They need not mean that one gene acts on the other.

WDFY3 has its expression controlled by INS [PMID 28628672]; NOG [PMID 27188386].
WDFY3 has its state changed by AQP7 [PMID 11972053, 32406909]; AQP9 [PMID 11972053, 19341753, 32406909]; AS3MT [PMID 28537708, 32406909]; CTSL [PMID 23968587, 32406909]; GSTO1 [PMID 16930657, 32406909]; OGA; PNP [PMID 12928150, 19248796, 32406909]; SLCO1B1 [PMID 16479312, 32406909].
WDFY3 is affected by (-)-epigallocatechin 3-gallate [PMID 22079256]; 1-nitropyrene [PMID 19041380]; 3-isobutyl-1-methyl-7H-xanthine [PMID 28628672]; 4,4'-sulfonyldiphenol [PMID 28628672]; Aflatoxin B2 alpha [PMID 30157460]; Arsenic [PMID 25304211]; CGP 52608 [PMID 28238834]; Delta(9)-tetrahydrocannabinol [PMID 29691375]; FR900359 [PMID 37730182]; Lactic Acid [PMID 30851411]; aflatoxin B1 [PMID 27153756, 30157460]; all-trans-retinoic acid [PMID 33167477]; aristolochic acid A [PMID 33212167]; arsenite(3-) [PMID 32406909]; benzo[a]pyrene [PMID 19770486, 20064835, 20106945, 27901495]; benzo[e]pyrene [PMID 30157460]; bisphenol A [PMID 28628672, 31601247]; bisphenol F [PMID 28628672]; butanal [PMID 26079696]; cisplatin [PMID 27392435]; dexamethasone [PMID 28628672]; dorsomorphin [PMID 27188386]; doxorubicin [PMID 29803840]; entinostat [PMID 27188386]; enzyme inhibitor [PMID 23301498].
WDFY3 is affected by folic acid [PMID 21867686]; fulvestrant [PMID 31601247]; indometacin [PMID 28628672]; ivermectin [PMID 32959892]; methapyrilene [PMID 30157460]; phenylmercury acetate [PMID 26272509, 27188386]; potassium chromate [PMID 22079256]; silicon dioxide [PMID 25895662]; thimerosal [PMID 27188386]; valproic acid [PMID 24383497, 24935251, 25979313, 26272509, 27188386, 28001369 and 1 more]; vorinostat [PMID 27188386].
WDFY3 is in a complex with G3BP1; RORA.